Organism: Homo sapiens
Source: UniProt family, family

Members (9):
GLT8D1, GLT8D2, GXYLT1, GXYLT2, GYG1, GYG2, UGGT1, UGGT2, XXYLT1

Category: Glycosyltransferase 8